alsR to ywrK operon
Bacillus subtilis 168, SubtiWiki

Genes in order:
1. alsR (BSU_36020): transcriptional activator (LysR family)
2. ywrK (BSU_36030): unknown
